MNXR107554: trimethylamine:electron-transferring flavoprotein oxidoreductase(demethylating)

Reaction: trimethylamine (MNXM1094294) + Electron-transferring flavoprotein (MNXM2228) + H2O (WATER) = formaldehyde (MNXM1364673) + Reduced electron-transferring flavoprotein (MNXM162270) + dimethylamine (MNXM796)
Not balanced or not checked.
EC numbers: 1.5.8.2 (trimethylamine dehydrogenase)

The same reaction in each source database:
- KEGG R02511 (trimethylamine:electron-transferring flavoprotein oxidoreductase(demethylating)): Trimethylamine + H2O + Electron-transferring flavoprotein <=> Dimethylamine + Formaldehyde + Reduced electron-transferring flavoprotein
- ModelSEED rxn06177 (trimethylamine:electron-transferring flavoprotein oxidoreductase(demethylating); R02511; oxidoreductase(demethylating)): H2O + (CH3)3N + Electron-transferring flavoprotein = Formaldehyde + (CH3)2NH + Reduced electron-transferring flavoprotein
